Pathway figure: Centrosome Dynamics and Its Role in Inflammatory Response and Metastatic Process
Paper: Centrosome Dynamics and Its Role in Inflammatory Response and Metastatic Process. Massimo Pancione, et al. Biomolecules. 2021 May;11(5):629. PMC8146599, F3
Automatic matches of the figure's words to Homo sapiens gene names (unchecked): ANGPTL4, GDF15, IL6, IL10
Automatic matches of the figure's words to Mus musculus gene names (unchecked): Angptl4, Gdf15, Il6, Il10

Caption: Chromosome instability in cancer and inflammatory responses. (A) Pro-inflammatory cytokines activate the IKKα/Nucleophosmin (NPM) hexamer formation and centrosome interplay in mouse and human cells []. IKKα activation and increased NPM levels (red) allow NPM-Centrosome interaction, which allows the maintenance of normal centrosome number and genome integrity. Right, IKKα or NPM loss (green), decreases the levels of NPM hexamers and the association of NPM with centrosomes, thereby promoting centrosome amplification and genome changes that predispose to cancer []. (B) Exposure to LPS induces the axis MLK-p38-JNK which is critical for interphase centrosome maturation and secretion of inflammatory cytokines by immune and non-immune cells. (C) Centrosome amplification facilitates the release of proinvasive factors (ECASP) to induce non-cell-autonomous invasion. Although it remains undetermined how the additional centrosomes promote the ECASP, it is dependent on elevated levels of reactive oxygen species in cells with amplified centrosomes. The release of proinvasive factors is required for invadopodia formation in cells with normal centrosomes. Chronic NF-κB activation mediates the ECASP through the regulation of proteins, including IL-8, to shape the immunosuppressive microenvironment. (D) Loss of centrosome integrity activates p38-p53-p21 pathway resulting in cell-cycle arrest or senescence acting as a cell-cycle checkpoint pathway. In cancer cells, centrosome dysfunction leads to the generation of cytosolic dsDNA, which in turn, activates the cGAS–STING and alternative inflammatory pathways such as NF-κB signaling leading to ECASP. Centrosome abnormalities in cooperation with p38 and p53 dysfunction can also lead aneuploidy tolerance and adaptation to hypoxia.
